Reaction: 8 UDP + Primed glycogenin (glycogenin-8[1,4-Glc]) = 8 UDP-alpha-D-glucose + Tyr-194 of apo-glycogenin
Not balanced or not checked.
Compounds:
- UDP (MNXM1102128; chebi:58223), C9H11N2O12P2, charge -3, SMILES O=C1C=CN([C@@H]2O[C@H](COP(=O)([O-])OP(=O)([O-])[O-])[C@@H](O)[C@H]2O)C(=O)N1
- Primed glycogenin (glycogenin-8[1,4-Glc]) (MNXM727759; biggM:ggn), C6H11O5, charge 0, SMILES OC[C@H]1O[CH][C@H](O)[C@@H](O)[C@@H]1O
- UDP-alpha-D-glucose (MNXM1364019; chebi:58885), C15H22N2O17P2, charge -2, SMILES O=C1C=CN([C@@H]2O[C@H](COP(=O)([O-])OP(=O)([O-])O[C@H]3O[C@H](CO)[C@@H](O)[C@H](O)[C@H]3O)[C@@H](O)[C@H]2O)C(=O)N1
- Tyr-194 of apo-glycogenin (named as in the source reaction)

The same reaction in each source database:
- BiGG: 8 H+ + 8 UDP C9H11N2O12P2 + Primed glycogenin (glycogenin-8[1,4-Glc]) = 8 UDPglucose + Tyr-194 of apo-glycogenin protein (primer for glycogen synthesis)

Names: Glycogenin self-glucosylation

Source identifiers: BiGG GGNG
MetaNetX MNXR143126
